# FAD-dependent oxidoreductase domain-containing protein 1 (gene FOXRED1, UniProt Q5EA45, BMDBP00884)

Organism: Bos taurus
Type: enzyme
EC: 1.-.-.-
General function: Amino acid transport and metabolism
Specific function: Required for the assembly of the mitochondrial membrane respiratory chain NADH dehydrogenase (Complex I). Involved in mid-late stages of complex I assembly.

## Associated metabolites
FAD